UDP-glucose 4-epimerase (UGE1, UniProt Q42605)

Organism: Arabidopsis thaliana
Cofactors: NAD
EC: 5.1.3.2

Function
UDP-glucose 4-epimerase is an enzyme in the cytosol that catalyzes the interconversion between UDP-glucose and UDP-galactosea in D-Galactose Degradation (Leloir pathway). It requires NAD as a cofactor.

Reactions catalysed
Uridine diphosphate glucose <=> UDP-galactose